Glycine, serine and threonine metabolism in Synechocystis sp. PCC 6803
Subsystem of iSynCJ816, a genome-scale metabolic model of Synechocystis sp. PCC 6803. It holds 1 reaction and 1 gene.
The model file names no subsystems; reactions are grouped by the subsystem or pathway that their identifiers have in BiGG, VMH, KEGG or MetaCyc, so a group may be only a fragment of its pathway.

reaction | equation | compartment | EC | gene rule | PMID
L-serine ammonia-lyase | L-Serine -> H+ + Ammonia + Pyruvate | cytosol | 4.3.1.15, 4.3.1.19, 4.3.1.17 | ilvA | -